Inorganic Ion Transport and Metabolism in Yersinia pestis CO92
Subsystem of iPC815, a genome-scale metabolic model of Yersinia pestis CO92. It holds 54 reactions and 42 genes.

1. Arsenate reductase (ASR), EC 1.20.4.1
   Arsenate + 2 Reduced glutathione -> Arsenite + Oxidized glutathione + H2O  (cytosol)
   Genes: arsC

2. Calcium (Ca+2) transport out via proton antiport (periplasm) (CA2t3pp)
   Calcium [cytosol] + H+ [periplasm] -> Calcium [periplasm] + H+ [cytosol]
   Genes: chaA

3. Calcium / sodium antiporter (1:1) (CAt6pp)
   Calcium [cytosol] + Sodium [periplasm] <-> Calcium [periplasm] + Sodium [cytosol]
   Genes: YPO_RS18850

4. Copper (Cu +1) ABC transporter (periplasm) (CU1abcpp), EC 3.6.3.54
   ATP [cytosol] + Cu+ [cytosol] + H2O [cytosol] -> ADP [cytosol] + Cu+ [periplasm] + H+ [cytosol] + Phosphate [cytosol]
   Genes: YPO_RS20180

5. Copper (Cu+2) ABC transporter (periplasm) (CU2abcpp), EC 3.6.3.4
   ATP [cytosol] + Copper [cytosol] + H2O [cytosol] -> ADP [cytosol] + Copper [periplasm] + H+ [cytosol] + Phosphate [cytosol]
   Genes: YPO_RS20180

6. Cadmium (Cd+2) ABC transporter (periplasm) (CD2abcpp), EC 3.6.3.46, 3.6.3.3
   ATP [cytosol] + Cadmium [cytosol] + H2O [cytosol] -> ADP [cytosol] + Cadmium [periplasm] + H+ [cytosol] + Phosphate [cytosol]
   Genes: YPO_RS20180

7. Cadmium (Cd+2) transport out via proton antiport (periplasm) (CD2t3pp)
   Cadmium [cytosol] + H+ [periplasm] -> Cadmium [periplasm] + H+ [cytosol]
   Genes: zitB

8. Chloride transport out via proton antiport (2:1) (periplasm) (CLt3_2pp)
   2 Chloride [periplasm] + H+ [cytosol] -> 2 Chloride [cytosol] + H+ [periplasm]
   Genes: clcA

9. FMNH2-dependent monooxygenase (FDMO), EC 1.14.14.5
   Reduced FMN + Isethionic acid + O2 -> FMN + Glycolaldehyde + H2O + H+ + Sulfite  (cytosol)
   Genes: ssuD

10. FMNH2-dependent monooxygenase (methanesulfonate) (FDMO2), EC 1.14.14.34, 1.14.14.5
   Reduced FMN + Methanesulfonate + O2 -> Formaldehyde + FMN + H2O + H+ + Sulfite  (cytosol)
   Genes: ssuD

11. FMNH2-dependent monooxygenase (ethanesulfonate) (FDMO3)
   Ethanesulfonate + Reduced FMN + O2 -> Acetaldehyde + FMN + H2O + H+ + Sulfite  (cytosol)
   Genes: ssuD

12. FMNH2-dependent monooxygenase (butanesulfonate) (FDMO4), EC 1.14.14.5
   Butanesulfonate + Reduced FMN + O2 -> Butanal + FMN + H2O + H+ + Sulfite  (cytosol)
   Genes: ssuD

13. FMNH2-dependent monooxygenase (sulfoacetate) (FDMO6)
   Reduced FMN + O2 + Sulfoacetate -> FMN + Glyoxylate + H2O + H+ + Sulfite  (cytosol)
   Genes: ssuD

14. Iron transport from ferric-dicitrate via ABC system (periplasm) (FE3DCITabcpp)
   ATP [cytosol] + Fe(III)dicitrate [periplasm] + H2O [cytosol] -> ADP [cytosol] + 2 Citrate [cytosol] + Iron (Fe3+) [cytosol] + H+ [cytosol] + Phosphate [cytosol]
   Genes: fhuD and fhuB and fhuC

15. Ferric 2,3-dihydroxybenzoylserine transport via ABC system (periplasm) (FE3DHBZSabcpp)
   ATP [cytosol] + Ferric 2,3-dihydroxybenzoylserine [periplasm] + H2O [cytosol] -> ADP [cytosol] + Ferric 2,3-dihydroxybenzoylserine [cytosol] + H+ [cytosol] + Phosphate [cytosol]

16. Ferric-dicitrate transport via ABC system (periplasm) (FE3HOXabcpp)
   ATP [cytosol] + Fe(III)hydroxamate [periplasm] + H2O [cytosol] -> ADP [cytosol] + Fe(III)hydroxamate [cytosol] + H+ [cytosol] + Phosphate [cytosol]

17. Ferrichrome transport via ABC system (periplasm) (FECRMabcpp), EC 3.6.3.34
   ATP [cytosol] + Ferrichrome [periplasm] + H2O [cytosol] -> ADP [cytosol] + Ferrichrome [cytosol] + H+ [cytosol] + Phosphate [cytosol]

18. Fe-enterobactin transport via ABC system (periplasm) (FEENTERabcpp), EC 3.6.3.34
   ATP [cytosol] + Fe-enterobactin [periplasm] + H2O [cytosol] -> ADP [cytosol] + Fe-enterobactin [cytosol] + H+ [cytosol] + Phosphate [cytosol]

19. Mercury (Hg+2) ABC transporter (periplasm) (HG2abcpp)
   ATP [cytosol] + H2O [cytosol] + Mercury charged 2 [cytosol] -> ADP [cytosol] + H+ [cytosol] + Mercury charged 2 [periplasm] + Phosphate [cytosol]
   Genes: YPO_RS20180

20. Manganese (Mn+2) transport out via proton antiport (periplasm) (MN2t3pp)
   H+ [periplasm] + Manganese [cytosol] -> H+ [cytosol] + Manganese [periplasm]
   Genes: zitB

21. Molybdate transport via ABC system (periplasm) (MOBDabcpp), EC 3.6.3.29
   ATP [cytosol] + H2O [cytosol] + Molybdate [periplasm] -> ADP [cytosol] + H+ [cytosol] + Molybdate [cytosol] + Phosphate [cytosol]
   Genes: (modA and modB and modC) or (cysA and cysT and cysW and YPO_RS16065) or (cysA and cysT and cysW)

22. Magnesium (+2) transport in via diffusion (MG2tpp)
   Magnesium [periplasm] -> Magnesium [cytosol]
   Genes: corA

23. Magnesium (Mg+2) ABC transporter (ubtake, periplasm) (MG2uabcpp), EC 3.6.3.2
   ATP [cytosol] + H2O [cytosol] + Magnesium [periplasm] -> ADP [cytosol] + H+ [cytosol] + Magnesium [cytosol] + Phosphate [cytosol]
   Genes: mgtA

24. Nitrious oxide transport (diffusion) (N2Otpp)
   Nitrous oxide [periplasm] <-> Nitrous oxide [cytosol]

25. Sodium proton antiporter (H:NA is 1.5) (periplasm) (NAt3_1p5pp)
   3 H+ [periplasm] + 2 Sodium [cytosol] -> 3 H+ [cytosol] + 2 Sodium [periplasm]
   Genes: nhaB

26. Sodium proton antiporter (H:NA is 2) (periplasm) (NAt3_2pp)
   2 H+ [periplasm] + Sodium [cytosol] -> 2 H+ [cytosol] + Sodium [periplasm]
   Genes: nhaA

27. Sodium transport out via proton antiport (cytoplasm to periplasm) (NAt3pp)
   H+ [periplasm] + Sodium [cytosol] -> H+ [cytosol] + Sodium [periplasm]
   Genes: YPO_RS21360 or chaA

28. Nitrite transport in via proton symport, reversible (periplasm) (NO2t2rpp)
   H+ [periplasm] + Nitrite [periplasm] <-> H+ [cytosol] + Nitrite [cytosol]
   Genes: nirC

29. Ammonia reversible transport (periplasm) (NH4tpp)
   Ammonium [periplasm] <-> Ammonium [cytosol]
   Genes: amtB

30. NO transport (diffusion) (NOtpp)
   Nitric oxide [periplasm] <-> Nitric oxide [cytosol]

31. O2 transport via diffusion (periplasm) (O2tpp)
   O2 [periplasm] <-> O2 [cytosol]

32. SO2 transport via diffusion (periplasm) (SO2tpp)
   Sulfur dioxide [periplasm] <-> Sulfur dioxide [cytosol]

33. Sulfate transport via ABC system (periplasm) (SULabcpp), EC 3.6.3.25
   ATP [cytosol] + H2O [cytosol] + Sulfate [periplasm] -> ADP [cytosol] + H+ [cytosol] + Phosphate [cytosol] + Sulfate [cytosol]
   Genes: (cysA and cysT and cysW) or (modA and modB and modC) or (cysA and cysT and cysW and YPO_RS16065)

34. Tungstate transport via ABC system (periplasm) (TUNGSabcpp), EC 3.6.3.55
   ATP [cytosol] + H2O [cytosol] + Tungstate [periplasm] -> ADP [cytosol] + H+ [cytosol] + Phosphate [cytosol] + Tungstate [cytosol]
   Genes: modA and modB and modC

35. Thiosulfate transport via ABC system (periplasm) (TSULabcpp), EC 3.6.3.25
   ATP [cytosol] + H2O [cytosol] + Thiosulfate [periplasm] -> ADP [cytosol] + H+ [cytosol] + Phosphate [cytosol] + Thiosulfate [cytosol]
   Genes: (cysA and cysT and cysW) or (cysA and cysT and cysW and YPO_RS16065)

36. Phosphate reversible transport via symport (periplasm) (PIt2rpp)
   H+ [periplasm] + Phosphate [periplasm] <-> H+ [cytosol] + Phosphate [cytosol]
   Genes: pitA

37. Phosphate transport via ABC system (uptake, periplasm) (PIuabcpp), EC 3.6.3.27
   ATP [cytosol] + H2O [cytosol] + Phosphate [periplasm] -> ADP [cytosol] + H+ [cytosol] + 2 Phosphate [cytosol]
   Genes: pstA and pstB and pstC and pstS

38. Cobalt (Co+2) ABC transporter (periplasm) (COBALT2abcpp)
   ATP [cytosol] + Co2+ [cytosol] + H2O [cytosol] -> ADP [cytosol] + Co2+ [periplasm] + H+ [cytosol] + Phosphate [cytosol]
   Genes: YPO_RS20180

39. Cobalt transport in via permease (no H+) (COBALT2tpp)
   Co2+ [periplasm] -> Co2+ [cytosol]
   Genes: corA

40. Cobalt (Co+2) transport out via proton antiport (periplasm) (COBALT2t3pp)
   Co2+ [cytosol] + H+ [periplasm] -> Co2+ [periplasm] + H+ [cytosol]
   Genes: zitB

41. Iron (II) transport via ABC system (periplasm) (FE2abcpp)
   ATP [cytosol] + Fe2+ [periplasm] + H2O [cytosol] -> ADP [cytosol] + Fe2+ [cytosol] + H+ [cytosol] + Phosphate [cytosol]
   Genes: feoB

42. Iron (Fe+2) transport out via proton antiport (periplasm) (FE2t3pp)
   Fe2+ [cytosol] + H+ [periplasm] -> Fe2+ [periplasm] + H+ [cytosol]

43. Iron (II) transport in via proton symport (periplasm) (FE2t2pp)
   Fe2+ [periplasm] + H+ [periplasm] -> Fe2+ [cytosol] + H+ [cytosol]
   Genes: YPO_RS15860

44. Iron (+2) transport in via permease (no H+) (FE2tpp)
   Fe2+ [periplasm] -> Fe2+ [cytosol]

45. Potassium ABC transporter (periplasm) (Kabcpp), EC 3.6.3.10, 3.6.3.12
   ATP [cytosol] + H2O [cytosol] + Potassium [periplasm] -> ADP [cytosol] + H+ [cytosol] + Potassium [cytosol] + Phosphate [cytosol]
   Genes: kdpA and kdpB and kdpC

46. Potassium transport out via proton antiport (periplasm) (Kt3pp)
   H+ [periplasm] + Potassium [cytosol] -> H+ [cytosol] + Potassium [periplasm]
   Genes: chaA or YPO_RS21360 or ybaL

47. Potassium transport in via proton symport (periplasm) (Kt2pp)
   H+ [periplasm] + Potassium [periplasm] -> H+ [cytosol] + Potassium [cytosol]
   Genes: kch or trkA or kup or (trkA and trkH)

48. Nickle (Ni+2) transport out via proton antiport (periplasm) (NI2t3pp)
   H+ [periplasm] + Nickel [cytosol] -> H+ [cytosol] + Nickel [periplasm]
   Genes: zitB

49. Nickel (+2) transport in via permease (no H+) (NI2tpp)
   Nickel [periplasm] -> Nickel [cytosol]
   Genes: corA

50. Nickle (Ni+2) ABC transporter (periplasm) (NI2abcpp), EC 3.6.3.24
   ATP [cytosol] + H2O [cytosol] + Nickel [cytosol] -> ADP [cytosol] + H+ [cytosol] + Nickel [periplasm] + Phosphate [cytosol]
   Genes: YPO_RS20180

51. Nickel transport via ABC system (uptake, periplasm) (NI2uabcpp), EC 3.6.3.24
   ATP [cytosol] + H2O [cytosol] + Nickel [periplasm] -> ADP [cytosol] + H+ [cytosol] + Nickel [cytosol] + Phosphate [cytosol]
   Genes: mgtA

52. Zinc (Zn+2) ABC transporter, efflux (periplasm) (ZN2abcpp), EC 3.6.3.5
   ATP [cytosol] + H2O [cytosol] + Zinc [cytosol] -> ADP [cytosol] + H+ [cytosol] + Phosphate [cytosol] + Zinc [periplasm]
   Genes: YPO_RS20180

53. Zinc (Zn+2) transport via ABC system (periplasm) (ZNabcpp), EC 3.6.3.5
   ATP [cytosol] + H2O [cytosol] + Zinc [periplasm] -> ADP [cytosol] + H+ [cytosol] + Phosphate [cytosol] + Zinc [cytosol]
   Genes: znuA and znuB and znuC

54. Zinc (Zn+2) transport out via proton antiport (periplasm) (ZN2t3pp)
   H+ [periplasm] + Zinc [cytosol] -> H+ [cytosol] + Zinc [periplasm]
   Genes: zitB

Genes: arsC, chaA, YPO_RS18850, YPO_RS20180, zitB, clcA, corA, ssuD, feoB, YPO_RS15860, fhuD, fhuB, fhuC, kdpA, kdpB, kdpC, kch, trkA, kup, trkH, YPO_RS21360, ybaL, modA, modB, modC, cysA, cysT, cysW, YPO_RS16065, mgtA, nhaB, nhaA, nirC, amtB, znuA, znuB, znuC, pitA, pstA, pstB, pstC, pstS